MNXR189480: reaction in the MetaNetX namespace

Reaction: AH2 (MNXM1105763) + 2-phenylacetaldehyde (MNXM473) + NH4(+) (MNXM729302) = A (MNXM35) + 2-phenylethylamine (MNXM660) + H2O (WATER)
Not balanced or not checked.
Compounds:
- AH2 (MNXM1105763; chebi:17499), H4*, charge 0, SMILES [H][*]([H])([H])[H]
- 2-phenylacetaldehyde (MNXM473; chebi:16424), C8H8O, charge 0, SMILES O=CCC1=CC=CC=C1
- NH4(+) (MNXM729302; chebi:28938), H4N, charge 1, SMILES [H][N+]([H])([H])[H]
- A (MNXM35; chebi:13193), H4*, charge 0, SMILES [H][*]([H])([H])[H]
- 2-phenylethylamine (MNXM660; chebi:225237), C8H12N, charge 1, SMILES [NH3+]CCC1=CC=CC=C1
- H2O (WATER; mnx:WATER), H2O, charge 0, SMILES [H]O[H]

The same reaction in each source database:
- Rhea 36723: 2-phenylethylamine + A + H2O = 2-phenylacetaldehyde + AH2 + NH4(+)
